Pathway figure: Circulating blood monocytes adhere to activated endothelium at sites of disease or injury
Paper: Signal-activated phospholipase regulation of leukocyte chemotaxis. Martha K. Cathcart. J Lipid Res. 2009 Apr;50(Suppl):S231-S236. PMC2674738, F1
Text mining of the figure suggests these Homo sapiens genes: PC, LPA, CCR2

Caption: Circulating blood monocytes adhere to activated endothelium at sites of disease or injury. The monocyte becomes polarized and forms a pseudopod in response to a chemical gradient of chemotactic factor production like MCP-1 and follows the increasing concentration of the chemotactic factor into the tissue. PLA2 translocate to distinct compartments: iPLA2, PLC, and PLD to the pseudopod at the leading edge and cPLA2 to the endoplasmic reticulum posterior to the nucleus. LPA is generated by iPLA2 at the leading edge of the cell where it regulates actin polymerization and protrusion of the pseudopod. LPA also facilitates detection of the MCP-1 gradient since it was shown to regulate not only the speed but also the directionality of monocyte migration. AA is generated by cPLA2 and regulates the efficiency of monocyte migration through as yet unknown mechanisms. One regulatory role of PLD is its apparent upstream regulation of PA production that serves as a substrate for iPLA2 generation of LPA. PLC can influence chemotaxis by regulating actin polymerization via the phosphatidyl inositol 3-kinase pathway.
